Crym (MGI:MGI:102675)
GO-CAM causal activity model. Organism: Mus musculus.

Annotated activities:
- Crym has hormone binding [PMID 17264173]
- Crym acts causally upstream of or within thyroid hormone metabolic process [PMID 17264173]
Other statements:
- Crym (located in mitochondrion (part of circulating fibrocyte; part of spiral ligament)) [PMID 18448257]
- Crym (located in nucleus (part of circulating fibrocyte; part of spiral ligament)) [PMID 18448257]